3-oxohexacosanoyl-CoA + NADH + H(+) = (3R)-hydroxyhexacosanoyl-CoA + NAD(+)
Rhea reaction RHEA:78635

Left side:
- 3-oxohexacosanoyl-CoA [3-oxohexacosanoyl-CoA(4−)]: CHEBI:73980; formula C47H80N7O18P3S, charge -4; SMILES CCCCCCCCCCCCCCCCCCCCCCCC(=O)CC(=O)SCCNC(=O)CCNC(=O)[C@H](O)C(C)(C)COP(=O)([O-])OP(=O)([O-])OC[C@H]1O[C@@H](n2cnc3c(N)ncnc32)[C@H](O)[C@@H]1OP(=O)([O-])[O-]
- NADH [NADH(2−)]: CHEBI:57945; formula C21H27N7O14P2, charge -2; SMILES NC(=O)C1=CN([C@@H]2O[C@H](COP(=O)([O-])OP(=O)([O-])OC[C@H]3O[C@@H](n4cnc5c(N)ncnc54)[C@H](O)[C@@H]3O)[C@@H](O)[C@H]2O)C=CC1
- H(+) [hydron]: CHEBI:15378; formula H, charge 1; SMILES [H+]
Right side:
- (3R)-hydroxyhexacosanoyl-CoA [(R)-3-hydroxyhexacosanoyl-CoA(4−)]: CHEBI:76378; formula C47H82N7O18P3S, charge -4; SMILES CCCCCCCCCCCCCCCCCCCCCCC[C@@H](O)CC(=O)SCCNC(=O)CCNC(=O)[C@H](O)C(C)(C)COP(=O)([O-])OP(=O)([O-])OC[C@H]1O[C@@H](n2cnc3c(N)ncnc32)[C@H](O)[C@@H]1OP(=O)([O-])[O-]
- NAD(+) [NAD(1−)]: CHEBI:57540; formula C21H26N7O14P2, charge -1; SMILES NC(=O)c1ccc[n+]([C@@H]2O[C@H](COP(=O)([O-])OP(=O)([O-])OC[C@H]3O[C@@H](n4cnc5c(N)ncnc54)[C@H](O)[C@@H]3O)[C@@H](O)[C@H]2O)c1
Reaction SMILES (left to right): CCCCCCCCCCCCCCCCCCCCCCCC(=O)CC(=O)SCCNC(=O)CCNC(=O)[C@H](O)C(C)(C)COP(=O)([O-])OP(=O)([O-])OC[C@H]1O[C@@H](N2C=NC3=C2N=CN=C3N)[C@H](O)[C@@H]1OP(=O)([O-])[O-].NC(=O)C1=CN([C@@H]2O[C@H](COP(=O)([O-])OP(=O)([O-])OC[C@H]3O[C@@H](N4C=NC5=C4N=CN=C5N)[C@H](O)[C@@H]3O)[C@@H](O)[C@H]2O)C=CC1.[H+]>>CCCCCCCCCCCCCCCCCCCCCCC[C@@H](O)CC(=O)SCCNC(=O)CCNC(=O)[C@H](O)C(C)(C)COP(=O)([O-])OP(=O)([O-])OC[C@H]1O[C@@H](N2C=NC3=C2N=CN=C3N)[C@H](O)[C@@H]1OP(=O)([O-])[O-].NC(=O)C1=CC=C[N+]([C@@H]2O[C@H](COP(=O)([O-])OP(=O)([O-])OC[C@H]3O[C@@H](N4C=NC5=C4N=CN=C5N)[C@H](O)[C@@H]3O)[C@@H](O)[C@H]2O)=C1
Status: approved, chemically balanced.
Gene Ontology function: GO:0106386 (3R)-3-hydroxyacyl-CoA dehydrogenase (NAD+) activity
Cross-references: Reactome R-HSA-390251.5; Reactome R-HSA-6809264.3
Specific form of: a very-long-chain (3R)-3-hydroxyacyl-CoA + NAD(+) = a very-long-chain 3-oxoacyl-CoA + NADH + H(+) (RHEA:78871)

Enzymes curated in Swiss-Prot (3 proteins, 3 organisms):
- Homo sapiens (Human): HSD17B4, Peroxisomal multifunctional enzyme type 2 (P51659; physiological direction right-to-left; curator inference; PMID:9482850)
- Mus musculus (Mouse): Hsd17b4, Peroxisomal multifunctional enzyme type 2 (P51660; physiological direction right-to-left; by similarity)
- Rattus norvegicus (Rat): Hsd17b4, Peroxisomal multifunctional enzyme type 2 (P97852; physiological direction right-to-left; by similarity)
